Terpenoid biosynthesis in Camellia sinensis (Tea plant) (Thea sinensis)

Class: Secondary metabolite biosynthesis

Member: Valerianol synthase TPS8, gene TPS8, UniProt A0A167V661, EC 4.2.3.204
  (2E,6E)-farnesyl diphosphate + H2O => valerianol + diphosphate [RHEA:60424] PMID:30127518
  Cofactors: Mg(2+)
  Function: Terpene synthase that catalyzes the biosynthesis of the terpene valerianol.
  Evidence for the pathway: curator inference
